A KEGG ortholog group

Diseases:
- Neurodevelopmental disorder with dysmorphic facies (H02535)

Functional classification:
- KEGG Orthology (KO) > Brite Hierarchies > Protein families: genetic information processing > Membrane trafficking
- Membrane trafficking > Endocytosis > Clathrin-mediated endocytosis > Others

The ortholog described above: coiled-coil domain-containing protein 32
KEGG ortholog K27410
Symbol: CCDC32

Genes in model organisms:
- Homo sapiens (human): CCDC32
- Mus musculus (house mouse): Ccdc32
- Drosophila melanogaster (fruit fly): CG42557
- Caenorhabditis elegans (nematode): W02H5.19
- Rattus norvegicus (rat): Ccdc32
- Danio rerio (zebrafish): ccdc32

References:
- Wainberg M et al. A genome-wide atlas of co-essential modules assigns function to uncharacterized genes. Nat Genet 53:638-649 (2021) doi:10.1038/s41588-021-00840-z
